Reaction: H2O + [2-(3-Indolyl)-1-ethyl]phosphoramidic acid 5'-(7-benzylguanosyl) ester <-> Tryptamine + 7-Benzylguanosine monophosphate (SABIO-RK)

Escherichia coli: Hydrolases (EC 3), hinT (P0ACE7). Source: Phosphoramidate pronucleotides: a comparison of the phosphoramidase substrate specificity of human and Escherichia coli histidine triad nucleotide binding proteins (PMID 17217311).
  H2O + [2-(3-Indolyl)-1-ethyl]phosphoramidic acid 5'-(7-benzylguanosyl) ester => Tryptamine + 7-Benzylguanosine monophosphate; rate law Michaelis-Menten; recombinant; pH 7.2, 25 °C; concentration([2-(3-Indolyl)-1-ethyl]phosphoramidic acid 5'-(7-benzylguanosyl) ester) 4e-06 to 5e-05 M, kcat 0.15 ± 0.01 s^-1, Km([2-(3-Indolyl)-1-ethyl]phosphoramidic acid 5'-(7-benzylguanosyl) ester) 5.6e-05 ± 6e-06 M, kcat/Km([2-(3-Indolyl)-1-ethyl]phosphoramidic acid 5'-(7-benzylguanosyl) ester) 2600 ± 700 M^-1 s^-1
Homo sapiens: Hydrolases (EC 3), HINT1 (P49773). Source: Phosphoramidate pronucleotides: a comparison of the phosphoramidase substrate specificity of human and Escherichia coli histidine triad nucleotide binding proteins (PMID 17217311).
  H2O + [2-(3-Indolyl)-1-ethyl]phosphoramidic acid 5'-(7-benzylguanosyl) ester => Tryptamine + 7-Benzylguanosine monophosphate; tissue CEM cell; rate law Michaelis-Menten; recombinant; pH 7.2, 25 °C; concentration([2-(3-Indolyl)-1-ethyl]phosphoramidic acid 5'-(7-benzylguanosyl) ester) 5e-09 to 5e-05 M, kcat/Km([2-(3-Indolyl)-1-ethyl]phosphoramidic acid 5'-(7-benzylguanosyl) ester) 5e+04 ± 1e+04 M^-1 s^-1, Km([2-(3-Indolyl)-1-ethyl]phosphoramidic acid 5'-(7-benzylguanosyl) ester) 1.4e-05 ± 2e-06 M, kcat 0.68 ± 0.04 s^-1